EC 5.3.99.6: allene-oxide cyclase (BRENDA) (part 2 of 2)

Subunits:
- x * 20600, calculated from amino acid sequence; Physcomitrium patens [Stumpe 2010]
- x * 23000, SDS-PAGE; Physcomitrium patens [Stumpe 2010]
- x * 25000, the enzyme exists in solution as a mixture of monomers, dimers, and higher order multimers, but preferentially exists as dimer at room temperature; Oryza sativa Japonica Group [Yoeun 2018]
- x * 25890, calculated, x * 26000, SDS-PAGE; Hordeum vulgare [Maucher 2004]
- x * 26610, calculated from amino acid sequence; Artemisia annua [Lu 2011]
- x * 26800, calculated; Camptotheca acuminata [Pi 2008]
- x * 27250, isoform AOC3, calculated from amino acid sequence; Lotus japonicus [Zdyb 2018]
- x * 27263, calculated from amino acid sequence; Arachis hypogaea [Liu 2015]
- x * 28000, isoforms AOC1 and AOC2, calculated from amino acid sequence; Lotus japonicus [Zdyb 2018]
- x * 33000, SDS-PAGE; Physcomitrium patens [Hashimoto 2011]
- x * 33000, calculated from amino acid sequence; Physcomitrium patens [Hashimoto 2011]
- trimer (3 * 26000, isoform AOC2); Arabidopsis thaliana [otto 2016]

Molecular weight:
- 20600 Da (x * 20600, calculated from amino acid sequence); Physcomitrium patens [Stumpe 2010]
- 20660 Da (theoretical, without putative chloroplast signal peptide); Ipomoea nil [Kong 2009]
- 20700 Da (theoretical); Jatropha curcas [Liu 2010]
- 21000 Da (recombinant protein, determined by SDS-PAGE and Western blot analysis); Ipomoea nil [Kong 2009]
- 23000 Da (x * 23000, SDS-PAGE); Physcomitrium patens [Stumpe 2010]
- 25890 Da (x * 25890, calculated, x * 26000, SDS-PAGE); Hordeum vulgare [Maucher 2004]
- 26000 Da (x * 25890, calculated, x * 26000, SDS-PAGE); Hordeum vulgare [Maucher 2004]
- 26160 Da (theoretical); Ipomoea nil [Kong 2009]
- 26610 Da (x * 26610, calculated from amino acid sequence); Artemisia annua [Lu 2011]
- 26800 Da (x * 26800, calculated); Camptotheca acuminata [Pi 2008]
- 27000 Da (determined by SDS-PAGE, His-tagged protein); Jatropha curcas [Liu 2010]
- 33000 Da (x * 33000, SDS-PAGE); Physcomitrium patens [Hashimoto 2011]
- 33000 Da (x * 33000, calculated from amino acid sequence); Physcomitrium patens [Hashimoto 2011]
- 45000 Da (Zea mays, gel filtration); Zea mays [Hamberg 1988]
- 65000 Da (gel filtration); Arabidopsis thaliana [otto 2016]

pH optimum:
- 7 (assay at); Oryza sativa [Riemann 2013]

Temperature optimum:
- 25 °C (assay at); Oryza sativa [Riemann 2013]

pI:
- 5.58 (calculated, DNA without putative chloroplast targeting signal); Hordeum vulgare [Maucher 2004]
- 6.19 (theoretical, without putative chloroplast signal peptide); Ipomoea nil [Kong 2009]
- 6.24 (theoretical); Jatropha curcas [Liu 2010]
- 7.9 (isoform AOC3, calculated from amino acid sequence); Lotus japonicus [Zdyb 2018]
- 8.1 (isoform AOC2, calculated from amino acid sequence); Lotus japonicus [Zdyb 2018]
- 8.5 (isoform AOC1, calculated from amino acid sequence); Lotus japonicus [Zdyb 2018]
- 8.7 (calculated); Camptotheca acuminata [Pi 2008]
- 8.9 (theoretical); Ipomoea nil [Kong 2009]
- 8.99 (calculated, full length DNA); Hordeum vulgare [Maucher 2004]
- 9.1 (calculated from amino acid sequence); Artemisia annua [Lu 2011]
- 9.5 (calculated from amino acid sequence); Arachis hypogaea [Liu 2015]

Crystal structure:
- modeling of complexes with substrate 12,13-epoxy-9,11,15-octadecatrienoic acid and product 12-oxo-phytodienoic acid. Reaction is promoted by anchimeric assistance through a conserved Glu residue. The transition state with a pentadienyl carbocation and an oxyanion is stabilized by a strongly bound water molecule and favorable pi-pi interactions with aromatic residues in the cavity; Arabidopsis thaliana [Hofmann 2006]
- purified recombinant free isozyme AOC2, X-ray diffraction structure determination and analysis at 1.95 A resolution; Physcomitrium patens [Neumann 2012]
- purified recombinant isozyme AOC1, free or in complex with substrate analogue 12,13S-epoxy-9Z,15Z-octadecadienoic acid, X-ray diffraction structure determination and analysis at 1.35-2.0 A resolution; Physcomitrium patens [Neumann 2012]

Cloning:
- AOC1, expression as N-terminally GST-tagged enzyme in Escherichia coli; Physcomitrium patens [Neumann 2012]
- AOC2, expression as N-terminally GST-tagged enzyme in Escherichia coli; Physcomitrium patens [Neumann 2012]
- cloning of the promoter of AaAOC, the key gene of jasmonate biosynthetic pathway, expression analysis, AaAOC gene overexpression under control of the 35S promoter in Artemisia annua leading to an increase of 1.6 to 5.2fold in enzyme expression and 2 to 4.7fold increase in jasmonate levels, as well as to a significant increase of contents of artemisinin, dihydroartemisinic acid and artemisinic acid, expression analysis by RT-Q-PCR; Artemisia annua [Lu 2014]
- expressed in bread wheat and Arabidopsis thaliana; Triticum aestivum [Zhao 2014]
- expressed in Escherichia coli; Arabidopsis thaliana [otto 2016]
- expressed in Escherichia coli BL21(DE3) cells; Camellia sinensis, Oryza sativa Japonica Group [Wang 2016, Yoeun 2018]
- expressed in Escherichia coli M15 cells; Physcomitrium patens [Hashimoto 2011]
- expressed in Escherichia coli SG13009 pRep4 cells; Physcomitrium patens [Stumpe 2010]
- gene OsAOC, OsAOC lacking the chloroplast transit peptide is amplified from cultivar Nihonmasari cDNA and expressed as GST-tagged enzyme in Escherichia coli strain BL21; Oryza sativa [Riemann 2013]
- generating of a jasmonic acid-deficient rice line with suppressed expression of the genes encoding AOC with resistance to Magnaporthe grisea by introduction into rice plants by Agrobacterium-mediated transformation, the expression of AOC is induced after jasmonic acid and wound treatment, AOC-interfering RNA plants show normal resistance to both an incompatible and a compatible race of Magnaporthe grisea; Oryza sativa [Yara 2008]
- into the vector pGEM-T Easy for sequencing and subsequently into the vector pQE30 for expression in Escherichia coli M15 cells; Ipomoea nil [Kong 2009]
- into the vector pMD18-T and for expression in Escherichia coli BL21DE3 cells subsequently into the vector pET-30a; Jatropha curcas [Liu 2010]
- transfection into tobacco via Agrobacterium tumefaciens; Camptotheca acuminata [Pi 2009]

Purification:
- Ni-NTA agarose column chromatography; Physcomitrium patens [Hashimoto 2011]
- Ni-NTA column chromatography; Arabidopsis thaliana [otto 2016]
- on a Ni-NTA column; Ipomoea nil [Kong 2009]
- Q-Sepharose column chromatography and nickel column chromatography; Oryza sativa Japonica Group [Yoeun 2018]
- recombinant GST-tagged OsAOC lacking the chloroplast transit peptide from Escherichia coli strain BL21 by glutathione affinity chromatography; Oryza sativa [Riemann 2013]
- recombinant N-terminally GST-tagged isozyme AOC1 from Escherichia coli by glutathione affinity chromatography and gel filtration; Physcomitrium patens [Neumann 2012]

Application:
- agriculture (generation of a jasmonic acid-deficient rice line by suppression of allene oxide cyclase using RNAi. The level of resistance to Magnaporthe grisea infection is equal to wild-type and to a strain lacking 12-oxo-phytodienoic acid reductase); Oryza sativa [Yara 2008]
- agriculture (transgenic tobacco expressing Campotheca acuminata allene oxide cyclase displays higher chlorophyll content under salt stress than wild plants and is more resistant to low temperature. Expression of a 5'-truncated Campotheca acuminata allene oxide cyclase in Escherichia coli results in cells that can grow on agar plates containing 400 mM NaCl); Camptotheca acuminata [Pi 2009]
- biotechnology (constitutive overexpression of enzyme, 53fold increase of 12-oxo-phytodienoic acid methyl ester in stamen, 51fold increase of jasmonic acid in buds and 7.5fold increase in sepals. Increase in jasmonates and octadecanoids is accompanied by decreased levels of free lipid hydro(per)oxy compounds); Solanum lycopersicum [Miersch 2004]

Names used:
- 9-AOS; Cucumis sativus, Medicago truncatula [Toporkova 2018]
- AaAOC; Artemisia annua [Lu 2014]
- Allene oxide cyclase; Oryza sativa, Jatropha curcas, Ipomoea nil, Physcomitrium patens, Artemisia annua, Camellia sinensis, Arachis hypogaea, Gossypium barbadense, Gossypium raimondii, Gossypium hirsutum, Gossypium herbaceum, Marchantia polymorpha, Triticum aestivum, Solanum lycopersicum, Arabidopsis thaliana, Panicum miliaceum, Sorghum bicolor, Hordeum vulgare, Sorghum bicolor subsp. drummondii, Avena sativa [Yara 2008, Liu 2010, Kong 2009, Riemann 2013, Neumann 2012, Lu 2014, Wang 2016, Liu 2015, Hazman 2015, Wang 2014, Yamamoto 2015, Fang 2016, Zhao 2014, Koeduka 2015, otto 2016, Grechkin 2018]
- allene oxide oxidase; Lotus japonicus [Zdyb 2018]
- allene oxide oxidase 3; Arabidopsis thaliana [Naor 2018]
- AOC; Ipomoea nil, Oryza sativa, Jatropha curcas, Arabidopsis thaliana, Artemisia annua, Physcomitrium patens, Camellia sinensis, Arachis hypogaea, Gossypium barbadense, Gossypium raimondii, Gossypium hirsutum, Gossypium herbaceum, Marchantia polymorpha, Solanum lycopersicum, Oryza sativa Japonica Group [Kong 2005, Yara 2008, Liu 2010, Cho 2011, Lu 2011, Neumann 2012, Wang 2016, Liu 2015, Hazman 2015, Wang 2014, Yamamoto 2015, Fang 2016, Koeduka 2015, Yoeun 2018]
- AOC1; Physcomitrium patens, Triticum aestivum [Neumann 2012, Zhao 2014]
- AOC1 (isoform); Lotus japonicus [Zdyb 2018]
- AOC1 (isoorm); Physcomitrium patens [Stumpe 2010]
- AOC2; Physcomitrium patens [Neumann 2012]
- AOC2 (isoform); Physcomitrium patens, Arabidopsis thaliana, Lotus japonicus [Stumpe 2010, otto 2016, Zdyb 2018]
- AOC3; Arabidopsis thaliana [Naor 2018]
- AOC3 (isoform); Physcomitrium patens, Lotus japonicus [Hashimoto 2011, Zdyb 2018]
- cyclopropanone synthase; Panicum miliaceum, Sorghum bicolor, Oryza sativa, Triticum aestivum, Hordeum vulgare, Sorghum bicolor subsp. drummondii, Avena sativa [Grechkin 2018]
- CYP74C31; Cucumis sativus, Medicago truncatula [Toporkova 2018]
- JcAOC; Jatropha curcas [Liu 2010]
- OsAOC; Oryza sativa [Yara 2008]
- PnAOC; Ipomoea nil [Kong 2009]

References:
[Hamberg 1988] Hamberg, M. Biosynthesis of 12-oxo-10,15(Z)-phytodienoic acid: identification of an allene oxide cyclase (1988), Biochem. Biophys. Res. Commun., 156, 543-550.
[Kong 2005] Kong, F.; Abe, J.; Takahashi, K.; Matsuura, H.; Yoshihara, T.; Nabeta, K. Allene oxide cyclase is essential for theobroxide-induced jasmonic acid biosynthesis in Pharbitis nil (2005), Biochem. Biophys. Res. Commun., 336, 1150-1156.
[Maucher 2004] Maucher, H.; Stenzel, I.; Miersch, O.; Stein, N.; Prasad, M.; Zierold, U.; Schweizer, P.; et al. The allene oxide cyclase of barley (Hordeum vulgare L.) - cloning and organ-specific expression (2004), Phytochemistry, 65, 801-811.
[Miersch 2004] Miersch, O.; Weichert, H.; Stenzel, I.; Hause, B.; Maucher, H.; Feussner, I.; Wasternack, C. Constitutive overexpression of allene oxide cyclase in tomato (Lycopersicon esculentum cv. Lukullus) elevates levels of some jasmonates and octadecanoids in flower organs but not in leaves (2004), Phytochemistry, 65, 847-856.
[Hofmann 2006] Hofmann, E.; Zerbe, P.; Schaller, F. The crystal structure of Arabidopsis thaliana allene oxide cyclase: insights into the oxylipin cyclization reaction (2006), Plant Cell, 18, 3201-3217.
[Yara 2008] Yara, A.; Yaeno, T.; Hasegawa, M.; Seto, H.; Seo, S.; Kusumi, K.; Iba, K. Resistance to Magnaporthe grisea in transgenic rice with suppressed expression of genes encoding allene oxide cyclase and phytodienoic acid reductase (2008), Biochem. Biophys. Res. Commun., 376, 460-465.
[Pi 2008] Pi, Y.; Liao, Z.; Jiang, K.; Huang, B.; Deng, Z.; Zhao, D.; Zeng, H.; Sun, X.; Tang, K. Molecular cloning, characterization and expression of a jasmonate biosynthetic pathway gene encoding allene oxide cyclase from Camptotheca acuminata (2008), Biosci. Rep., 28, 349-355.
[Pi 2009] Pi, Y.; Jiang, K.; Cao, Y.; Wang, Q.; Huang, Z.; Li, L.; Hu, L.; Li, W.; Sun, X.; Tang, K. Allene oxide cyclase from Camptotheca acuminata improves tolerance against low temperature and salt stress in tobacco and bacteria (2009), Mol. Biotechnol., 41, 115-122.
[Liu 2010] Liu, B.; Wang, W.; Gao, J.; Chen, F.; Wang, S.; Xu, Y.; Tang, L.; Jia, Y. Molecular cloning and characterization of a jasmonate biosynthetic pathway gene for allene oxide cyclase from Jatropha curcas (2010), Acta Physiol. Plant., 32, 531-539.
[Kong 2009] Kong, F.J.; Li, Y.; Abe, J.; Liu, B.; Schaller, F.; Piotrowski, M.; Otagaki, S.; Takahashi, K.; Matsuura, H.; Yoshihara, T.; Nabeta, K. Expression of allene oxide cyclase from Pharbitis nil upon theobroxide treatment (2009), Biosci. Biotechnol. Biochem., 73, 1007-1013.
[Cho 2011] Cho, K.B.; Lai, W.; Hamberg, M.; Raman, C.S.; Shaik, S. The reaction mechanism of allene oxide synthase: interplay of theoretical QM/MM calculations and experimental investigations (2011), Arch. Biochem. Biophys., 507, 14-25.
[Stumpe 2010] Stumpe, M.; Goebel, C.; Faltin, B.; Beike, A.K.; Hause, B.; Himmelsbach, K.; Bode, J.; Kramell, R.; Wasternack, C.; Frank, W.; Reski, R.; Feussner, I. The moss Physcomitrella patens contains cyclopentenones but no jasmonates: mutations in allene oxide cyclase lead to reduced fertility and altered sporophyte morphology (2010), New Phytol., 188, 740-749.
[Hashimoto 2011] Hashimoto, T.; Takahashi, K.; Sato, M.; Bandara, P.; Nabeta, K. Cloning and characterization of an allene oxide cyclase, PpAOC3, in Physcomitrella patens (2011), Plant Growth Regul., 65, 239.
[Lu 2011] Lu, X.; Lin, X.; Shen, Q.; Zhang, F.; Wang, Y.; Chen, Y.; Wang, T.; Wu, S.; Tang, K. Characterization of the jasmonate biosynthetic gene allene oxide cyclase in Artemisia annua L., source of the antimalarial drug artemisinin (2011), Plant Mol. Biol. Rep., 29, 489-497.
[Riemann 2013] Riemann, M.; Haga, K.; Shimizu, T.; Okada, K.; Ando, S.; Mochizuki, S.; Nishizawa, Y.; Yamanouchi, U.; Nick, P.; Yano, M.; Minami, E.; Takano, M.; Yamane, H.; Iino, M. Identification of rice allene oxide cyclase mutants and the function of jasmonate for defence against Magnaporthe oryzae (2013), Plant J., 74, 226-238.
[Neumann 2012] Neumann, P.; Brodhun, F.; Sauer, K.; Herrfurth, C.; Hamberg, M.; Brinkmann, J.; Scholz, J.; Dickmanns, A.; Feussner, I.; Ficner, R. Crystal structures of Physcomitrella patens AOC1 and AOC2: insights into the enzyme mechanism and differences in substrate specificity (2012), Plant Physiol., 160, 1251-1266.
[Lu 2014] Lu, X.; Zhang, F.; Shen, Q.; Jiang, W.; Pan, Q.; Lv, Z.; Yan, T.; Fu, X.; Wang, Y.; Qian, H.; Tang, K. Overexpression of allene oxide cyclase improves the biosynthesis of artemisinin in Artemisia annua L (2014), PLoS ONE, 9, e91741.
[Wang 2016] Wang, M.; Ma, Q.; Han, B.; Li, X. Molecular cloning and expression of a jasmonate biosynthetic gene allene oxide cyclase from Camellia sinensis (2016), Can. J. Plant Sci., 96, 109-116 .
[Naor 2018] Naor, N.; Gurung, F.; Ozalvo, R.; Bucki, P.; Sanadhya, P.; Miyara, S. Tight regulation of allene oxide synthase (AOS) and allene oxide cyclase-3 (AOC3) promote Arabidopsis susceptibility to the root-knot nematode Meloidogyne javanica (2018), Eur. J. Plant Pathol., 150, 149-165 .
[Liu 2015] Liu, H.H.; Wang, Y.G.; Wang, S.P.; Li, H.J. Cloning and characterization of peanut allene oxide cyclase gene involved in salt-stressed responses (2015), Genet. Mol. Res., 14, 2331-2340 .
[Hazman 2015] Hazman, M.; Hause, B.; Eiche, E.; Nick, P.; Riemann, M. Increased tolerance to salt stress in OPDA-deficient rice allene oxide cyclase mutants is linked to an increased ROS-scavenging activity (2015), J. Exp. Bot., 66, 3339-3352 .
[Wang 2014] Wang, L.; Zhu, Y.; Tong, X.; Hu, W.; Cai, C.; Guo, W. Molecular cloning and characterization of an allene oxide cyclase gene associated with fiber strength in cotton (2014), J. Integr. Agric., 13, 2113-2121 .
[Yamamoto 2015] Yamamoto, Y.; Ohshika, J.; Takahashi, T.; Ishizaki, K.; Kohchi, T.; Matusuura, H.; Takahashi, K. Functional analysis of allene oxide cyclase, MpAOC, in the liverwort Marchantia polymorpha (2015), Phytochemistry, 116, 48-56 .
[Fang 2016] Fang, C.; Yu, Y.; Chen, W.; Jian, X.; Wang, Q.; Zheng, H.; Lin, W. Role of allene oxide cyclase in the regulation of rice phenolic acids synthesis and allelopathic inhibition on barnyardgrass (2016), Plant Growth Regul., 79, 265-273 .
[Zhao 2014] Zhao, Y.; Dong, W.; Zhang, N.; Ai, X.; Wang, M.; Huang, Z.; Xiao, L.; Xia, G. A wheat allene oxide cyclase gene enhances salinity tolerance via jasmonate signaling (2014), Plant Physiol., 164, 1068-1076 .
[Koeduka 2015] Koeduka, T.; Ishizaki, K.; Mwenda, C.M.; Hori, K.; Sasaki-Sekimoto, Y.; Ohta, H.; Kohchi, T.; Matsui, K. Biochemical characterization of allene oxide synthases from the liverwort Marchantia polymorpha and green microalgae Klebsormidium flaccidum provides insight into the evolutionary divergence of the plant CYP74 family (2015), Planta, 242, 1175-1186 .
[otto 2016] otto, m.; naumann, c.; brandt, w.; wasternack, c.; hause, b. activity regulation by heteromerization of Arabidopsis allene oxide cyclase family members (2016), Plants (Basel), 5, pii: E3 .
[Zdyb 2018] Zdyb, A.; Salgado, M.G.; Demchenko, K.N.; Brenner, W.G.; Plaszczyca, M.; Stumpe, M.; Herrfurth, C.; Feussner, I.; Pawlowski, K. Allene oxide synthase, allene oxide cyclase and jasmonic acid levels in Lotus japonicus nodules (2018), PLoS ONE, 13, e0190884 .
[Toporkova 2018] Toporkova, Y.Y.; Gorina, S.S.; Bessolitsyna, E.K.; Smirnova, E.O.; Fatykhova, V.S.; Bruehlmann, F.; Ilyina, T.M.; Mukhtarova, L.S.; Grechkin, A.N. Double function hydroperoxide lyases/epoxyalcohol synthases (CYP74C) of higher plants identification and conversion into allene oxide synthases by site-directed mutagenesis (2018), Biochim. Biophys. Acta Mol. Cell Biol. Lipids, 1863, 369-378.
[Grechkin 2018] Grechkin, A.N.; Ogorodnikova, A.V.; Egorova, A.M.; Mukhitova, F.K.; Ilyina, T.M.; Khairutdinov, B.I. Allene oxide synthase pathway in cereal roots Detection of novel oxylipin graminoxins (2018), ChemistryOpen, 7, 336-343.
[Yoeun 2018] Yoeun, S.; Cho, K.; Han, O. Structural evidence for the substrate channeling of rice allene oxide cyclase in biologically analogous Nazarov reaction (2018), Front. Chem., 6, 500.